MNXR180066: TR_met595_c_x

Reaction: 2-succinylbenzoyl-CoA [side 1] = 2-succinylbenzoyl-CoA [side 2]
Mass and charge balanced. Transport between compartments.
Compounds:
- 2-succinylbenzoyl-CoA (MNXM726805; chebi:57364), C32H39N7O20P3S, charge -5, SMILES CC(C)(COP(=O)([O-])OP(=O)([O-])OC[C@H]1O[C@@H](N2C=NC3=C2N=CN=C3N)[C@H](O)[C@@H]1OP(=O)([O-])[O-])[C@@H](O)C(=O)NCCC(=O)NCCSC(=O)CCC(=O)C1=CC=CC=C1C(=O)[O-]

The same reaction in each source database:
- ModelSEED rxn31897 (TR_met595_c_x): Succinylbenzoyl-CoA [inside] = Succinylbenzoyl-CoA [outside]
- VMH SBZCOAtex: O-Succinylbenzoyl-CoA [extracellular] => O-Succinylbenzoyl-CoA [periplasm]
- VMH tSBZCOA: O-Succinylbenzoyl-CoA [extracellular] => O-Succinylbenzoyl-CoA [cytosol]
- VMH tSBZCOApp: O-Succinylbenzoyl-CoA [periplasm] => O-Succinylbenzoyl-CoA [cytosol]
